Pathway figure: Model mechanism on the ability of piceatannol to induce apoptosis and suppress cell proliferation in CaP cells is proposed
Paper: AKT/mTOR as Novel Targets of Polyphenol Piceatannol Possibly Contributing to Inhibition of Proliferation of Cultured Prostate Cancer Cells. Tze-Chen Hsieh, et al. ISRN Urol. 2012;2012:272697. PMC3329858, F4
Candidate Homo sapiens genes, from OCR of the figure and alias matching: PIK3CA, PIK3CB, PIK3CD, PIK3CG, PIK3R3, PIK3R4, PIK3R5, PIK3R6, PIK3R1, PIK3R2, H2AX, MTOR, EIF4EBP1, AIFM1, CASP1, CASP2, CASP4, CASP5, CASP6, CASP8, CASP9, CASP10, CASP12, CASP14, CASP3, CASP7

Caption: A model mechanism on the ability of piceatannol to induce apoptosis and suppress cell proliferation in CaP cells is proposed. (a) For induction of apoptosis, the effects of piceatannol is postulated to occur secondary to DNA damage accompanied by increased phosphorylation of H2AX at Ser139, which facilitate and culminate in the cleavage of caspase 3 and AIF. (b) for suppression of proliferation, piceatannol is proposed to inhibit the AKT/mTOR signaling pathway resulting in suppression of CaP cell proliferation and survival.
